Type: synthetic organic

Targets:
- ADAM17 [ADAM17] (inhibitor, inhibition, selective; pKi 9.2; human; PMID 18790648)
- ADAM33 [ADAM33] (inhibitor, inhibition; pKi 7.8; human; PMID 18790648)

Ligand: IK-862